glutaredoxin (oxidized) (cpd15480) in ModelSEED biochemistry

formula C6H7NO2R2S2, charge 0, mass 191.0

BiGG grxox

Formed in:
- 3-phosphoadenylylsulfate + glutaredoxin (reduced) <=> Adenosine 3-5-bisphosphate + H+ + Sulfite + glutaredoxin (oxidized) (rxn09069, EC 1.8.4.8)
- ADP + glutaredoxin (reduced) <=> H2O + dADP + glutaredoxin (oxidized) (rxn09231)
- GDP + glutaredoxin (reduced) <=> H2O + dGDP + glutaredoxin (oxidized) (rxn09232)
- CDP + glutaredoxin (reduced) <=> H2O + dCDP + glutaredoxin (oxidized) (rxn09233)
- UDP + glutaredoxin (reduced) <=> H2O + dUDP + glutaredoxin (oxidized) (rxn09234)
Consumed in:
- 2 GSH + glutaredoxin (oxidized) <=> Oxidized glutathione + glutaredoxin (reduced) (rxn08670, EC 1.8.4.2)